H2BC13 (Homo sapiens): relations recorded in Comparative Toxicogenomics Database

H2BC13 is affected by 17beta-estradiol [PMID 22574217]; 2,2',4,4'-Tetrabromodiphenyl ether [PMID 31173147]; N-Nitrosopyrrolidine [PMID 32234424]; Zinc deficiency [PMID 18356318]; aflatoxin B1 [PMID 27153756, 32234424]; benzo[a]pyrene [PMID 32234424, 33044785]; berberine [PMID 27311644]; bisphenol A [PMID 29275510]; cisplatin [PMID 27594783]; copper(II) sulfate [PMID 19549813]; dimethylarsinous acid [PMID 23876855]; dioxygen [PMID 26516004]; fenpyroximate [PMID 33512557]; lithium chloride [PMID 15711924]; menadione [PMID 20044591]; paracetamol [PMID 22230336]; pyrimidifen [PMID 33512557]; silicon dioxide [PMID 23806026]; sodium arsenite [PMID 24516582, 34032870, 37682722]; tebufenpyrad [PMID 33512557]; urethane [PMID 28818685].